Reaction: Sumatriptan <-> Sumatriptan (SABIO-RK)

Homo sapiens: enzyme, SLC22A1 (O15245). Source: Amino acids in transmembrane helix 1 confer major functional differences between human and mouse orthologs of the polyspecific membrane transporter OCT1 (PMID 35469921).
  Sumatriptan => Sumatriptan
Mus musculus: enzyme, Slc22a1 (O08966). Source: Amino acids in transmembrane helix 1 confer major functional differences between human and mouse orthologs of the polyspecific membrane transporter OCT1 (PMID 35469921).
  Sumatriptan => Sumatriptan